L-valine biosynthesis in Helicobacter pylori (strain ATCC 700392 / 26695) (Campylobacter pylori)

Class: Amino-acid biosynthesis

Sub-pathway: L-valine from pyruvate
Step 2 of 4: Ketol-acid reductoisomerase (NADP(+)), gene ilvC (HP_0330), UniProt O25097, EC 1.1.1.86
  (2R)-2,3-dihydroxy-3-methylbutanoate + NADP(+) = (2S)-2-acetolactate + NADPH + H(+) [RHEA:22068]
  (2R,3R)-2,3-dihydroxy-3-methylpentanoate + NADP(+) = (S)-2-ethyl-2-hydroxy-3-oxobutanoate + NADPH + H(+) [RHEA:13493]
  Cofactors: Mg(2+)
  Evidence for the pathway: by sequence model
Step 4 of 4: Branched-chain-amino-acid aminotransferase, gene ilvE (HP_1468), UniProt O26004, EC 2.6.1.42
  L-leucine + 2-oxoglutarate = 4-methyl-2-oxopentanoate + L-glutamate [RHEA:18321]
  L-isoleucine + 2-oxoglutarate = (S)-3-methyl-2-oxopentanoate + L-glutamate [RHEA:24801]
  L-valine + 2-oxoglutarate = 3-methyl-2-oxobutanoate + L-glutamate [RHEA:24813]
  Cofactors: pyridoxal 5'-phosphate
